Calcyon neuron-specific vesicular protein (gene CALY, UniProt Q0VCJ9, BMDBP02693)

Organism: Bos taurus
Type: enzyme
General function: Involved in dopamine receptor binding

Associated metabolites:
Dopamine